Kinetic measurements of one enzymatic reaction
Solanum tuberosum: isovaleryl-CoA dehydrogenase (EC 1.3.8.4), IVD (Q9FS87). Source: Purification, characterization and cloning of isovaleryl-CoA dehydrogenase from higher plant mitochondria (PMID 11231285).
  forward direction; tissue tuber; rate law Michaelis-Menten; pH 8, 30 °C; Vmax/Km(3-Methylbutanoyl-CoA) 0.125 l g^-1 s^-1, Vmax 2.5e-06 to 5.833e-06 mol s^-1 g^-1, Km(3-Methylbutanoyl-CoA) 1.6e-05 to 4.7e-05 M, concentration(3-Methylbutanoyl-CoA) 4e-06 to 0.0001 M
Solanum tuberosum: isovaleryl-CoA dehydrogenase (EC 1.3.8.4), IVD (Q9FS87). Source: Convergent evolution of a 2-methylbutyryl-CoA dehydrogenase from isovaleryl-CoA dehydrogenase in Solanum tuberosum (PMID 15574432).
  forward direction; tissue sprout; recombinant; pH 8, 32 °C; concentration(Electron-transferring flavoprotein) 1e-06 M, kcat/Km(3-Methylbutanoyl-CoA) 7.3e+05 M^-1 s^-1, kcat 0.98 s^-1, Vmax 2.083e-08 mol/s, Km(3-Methylbutanoyl-CoA) 1.3e-06 M, concentration(3-Methylbutanoyl-CoA) 1e-07 to 5e-05 M

Reaction: 3-Methylbutanoyl-CoA + Electron-transferring flavoprotein <-> CO2 + 3-Methylcrotonyl-CoA + Reduced electron-transferring flavoprotein (SABIO-RK)